A KEGG ortholog group

## Reactions catalysed
5,7-Dibromoindole-3-carbonitrile + 2,3,5-Tribromoindole <=> Aetokthonotoxin (R13748)

## Pathways
Biosynthesis of various other secondary metabolites (map00997)
Metabolic pathways (map01100)
Biosynthesis of secondary metabolites (map01110)

## Modules
Aetokthonotoxin biosynthesis, tryptophan => aetokthonotoxin (M01073)

This ortholog is aetokthonotoxin synthase.
KEGG ortholog K29231
Symbol: aetB

## Cross-references
COG: COG2124

## References
Breinlinger S et al. Hunting the eagle killer: A cyanobacterial neurotoxin causes vacuolar myelinopathy. Science 371:371/6536/eaax9050 (2021) doi:10.1126/science.aax9050
Adak S et al. From Tryptophan to Toxin: Nature's Convergent Biosynthetic Strategy to Aetokthonotoxin. J Am Chem Soc 144:2861-2866 (2022) doi:10.1021/jacs.1c12778
